2,4,5,2',4',5'-hexachlorobiphenyl (part 15 of 20)
Mus musculus, Comparative Toxicogenomics Database, MeSH C014024

- [2,4,4'-trichlorobiphenyl co-treated with 2,5,2',5'-tetrachlorobiphenyl co-treated with 2,4,5,2',5'-pentachlorobiphenyl co-treated with 2,2',3',4,4',5-hexachlorobiphenyl co-treated with 2,4,5,2',4',5'-hexachlorobiphenyl co-treated with PCB 180] results in decreased expression of PPP1R3A mRNA (PMID 25510870)
- [2,4,4'-trichlorobiphenyl co-treated with 2,5,2',5'-tetrachlorobiphenyl co-treated with 2,4,5,2',5'-pentachlorobiphenyl co-treated with 2,2',3',4,4',5-hexachlorobiphenyl co-treated with 2,4,5,2',4',5'-hexachlorobiphenyl co-treated with PCB 180] results in increased expression of PPP2R2B mRNA (PMID 25510870)
- [2,4,4'-trichlorobiphenyl co-treated with 2,5,2',5'-tetrachlorobiphenyl co-treated with 2,4,5,2',5'-pentachlorobiphenyl co-treated with 2,2',3',4,4',5-hexachlorobiphenyl co-treated with 2,4,5,2',4',5'-hexachlorobiphenyl co-treated with PCB 180] results in decreased expression of PPTC7 mRNA (PMID 25510870)
- [2,4,4'-trichlorobiphenyl co-treated with 2,5,2',5'-tetrachlorobiphenyl co-treated with 2,4,5,2',5'-pentachlorobiphenyl co-treated with 2,2',3',4,4',5-hexachlorobiphenyl co-treated with 2,4,5,2',4',5'-hexachlorobiphenyl co-treated with PCB 180] results in increased expression of PRAMEL4 mRNA (PMID 25510870)
- [2,4,4'-trichlorobiphenyl co-treated with 2,5,2',5'-tetrachlorobiphenyl co-treated with 2,4,5,2',5'-pentachlorobiphenyl co-treated with 2,2',3',4,4',5-hexachlorobiphenyl co-treated with 2,4,5,2',4',5'-hexachlorobiphenyl co-treated with PCB 180] results in increased expression of PRAMEL48 mRNA (PMID 25510870)
- [2,4,4'-trichlorobiphenyl co-treated with 2,5,2',5'-tetrachlorobiphenyl co-treated with 2,4,5,2',5'-pentachlorobiphenyl co-treated with 2,2',3',4,4',5-hexachlorobiphenyl co-treated with 2,4,5,2',4',5'-hexachlorobiphenyl co-treated with PCB 180] results in increased expression of PRC1 mRNA (PMID 25510870)
- [2,4,4'-trichlorobiphenyl co-treated with 2,5,2',5'-tetrachlorobiphenyl co-treated with 2,4,5,2',5'-pentachlorobiphenyl co-treated with 2,2',3',4,4',5-hexachlorobiphenyl co-treated with 2,4,5,2',4',5'-hexachlorobiphenyl co-treated with PCB 180] results in increased expression of PRCP mRNA (PMID 25510870)
- [2,4,4'-trichlorobiphenyl co-treated with 2,5,2',5'-tetrachlorobiphenyl co-treated with 2,4,5,2',5'-pentachlorobiphenyl co-treated with 2,2',3',4,4',5-hexachlorobiphenyl co-treated with 2,4,5,2',4',5'-hexachlorobiphenyl co-treated with PCB 180] results in increased expression of PRDM13 mRNA (PMID 25510870)
- [2,4,4'-trichlorobiphenyl co-treated with 2,5,2',5'-tetrachlorobiphenyl co-treated with 2,4,5,2',5'-pentachlorobiphenyl co-treated with 2,2',3',4,4',5-hexachlorobiphenyl co-treated with 2,4,5,2',4',5'-hexachlorobiphenyl co-treated with PCB 180] results in increased expression of PRDM8 mRNA (PMID 25510870)
- [2,4,4'-trichlorobiphenyl co-treated with 2,5,2',5'-tetrachlorobiphenyl co-treated with 2,4,5,2',5'-pentachlorobiphenyl co-treated with 2,2',3',4,4',5-hexachlorobiphenyl co-treated with 2,4,5,2',4',5'-hexachlorobiphenyl co-treated with PCB 180] results in increased expression of PRDM9 mRNA (PMID 25510870)
- [2,4,4'-trichlorobiphenyl co-treated with 2,5,2',5'-tetrachlorobiphenyl co-treated with 2,4,5,2',5'-pentachlorobiphenyl co-treated with 2,2',3',4,4',5-hexachlorobiphenyl co-treated with 2,4,5,2',4',5'-hexachlorobiphenyl co-treated with PCB 180] results in increased expression of PRIM1 mRNA (PMID 25510870)
- [2,4,4'-trichlorobiphenyl co-treated with 2,5,2',5'-tetrachlorobiphenyl co-treated with 2,4,5,2',5'-pentachlorobiphenyl co-treated with 2,2',3',4,4',5-hexachlorobiphenyl co-treated with 2,4,5,2',4',5'-hexachlorobiphenyl co-treated with PCB 180] affects the expression of PRIM2 mRNA (PMID 25510870)
- [2,4,4'-trichlorobiphenyl co-treated with 2,5,2',5'-tetrachlorobiphenyl co-treated with 2,4,5,2',5'-pentachlorobiphenyl co-treated with 2,2',3',4,4',5-hexachlorobiphenyl co-treated with 2,4,5,2',4',5'-hexachlorobiphenyl co-treated with PCB 180] results in decreased expression of PRKCE mRNA (PMID 25510870)
- [2,4,4'-trichlorobiphenyl co-treated with 2,5,2',5'-tetrachlorobiphenyl co-treated with 2,4,5,2',5'-pentachlorobiphenyl co-treated with 2,2',3',4,4',5-hexachlorobiphenyl co-treated with 2,4,5,2',4',5'-hexachlorobiphenyl co-treated with PCB 180] results in increased expression of PRM1 mRNA (PMID 25510870)
- [2,4,4'-trichlorobiphenyl co-treated with 2,5,2',5'-tetrachlorobiphenyl co-treated with 2,4,5,2',5'-pentachlorobiphenyl co-treated with 2,2',3',4,4',5-hexachlorobiphenyl co-treated with 2,4,5,2',4',5'-hexachlorobiphenyl co-treated with PCB 180] results in decreased expression of PRMT8 mRNA (PMID 25510870)
- [2,4,4'-trichlorobiphenyl co-treated with 2,5,2',5'-tetrachlorobiphenyl co-treated with 2,4,5,2',5'-pentachlorobiphenyl co-treated with 2,2',3',4,4',5-hexachlorobiphenyl co-treated with 2,4,5,2',4',5'-hexachlorobiphenyl co-treated with PCB 180] results in decreased expression of PROCA1 mRNA (PMID 25510870)
- [2,4,4'-trichlorobiphenyl co-treated with 2,5,2',5'-tetrachlorobiphenyl co-treated with 2,4,5,2',5'-pentachlorobiphenyl co-treated with 2,2',3',4,4',5-hexachlorobiphenyl co-treated with 2,4,5,2',4',5'-hexachlorobiphenyl co-treated with PCB 180] results in increased expression of PROKR2 mRNA (PMID 25510870)
- [2,4,4'-trichlorobiphenyl co-treated with 2,5,2',5'-tetrachlorobiphenyl co-treated with 2,4,5,2',5'-pentachlorobiphenyl co-treated with 2,2',3',4,4',5-hexachlorobiphenyl co-treated with 2,4,5,2',4',5'-hexachlorobiphenyl co-treated with PCB 180] results in increased expression of PRPF31 mRNA (PMID 25510870)
- [2,4,4'-trichlorobiphenyl co-treated with 2,5,2',5'-tetrachlorobiphenyl co-treated with 2,4,5,2',5'-pentachlorobiphenyl co-treated with 2,2',3',4,4',5-hexachlorobiphenyl co-treated with 2,4,5,2',4',5'-hexachlorobiphenyl co-treated with PCB 180] results in increased expression of PRR11 mRNA (PMID 25510870)
- [2,4,4'-trichlorobiphenyl co-treated with 2,5,2',5'-tetrachlorobiphenyl co-treated with 2,4,5,2',5'-pentachlorobiphenyl co-treated with 2,2',3',4,4',5-hexachlorobiphenyl co-treated with 2,4,5,2',4',5'-hexachlorobiphenyl co-treated with PCB 180] results in decreased expression of PRR32 mRNA (PMID 25510870)
- [2,4,4'-trichlorobiphenyl co-treated with 2,5,2',5'-tetrachlorobiphenyl co-treated with 2,4,5,2',5'-pentachlorobiphenyl co-treated with 2,2',3',4,4',5-hexachlorobiphenyl co-treated with 2,4,5,2',4',5'-hexachlorobiphenyl co-treated with PCB 180] results in increased expression of PRRG3 mRNA (PMID 25510870)
- [2,4,5,2',4',5'-hexachlorobiphenyl co-treated with Diethylnitrosamine] results in increased expression of PRSS1 protein (PMID 23457121)
- [2,4,4'-trichlorobiphenyl co-treated with 2,5,2',5'-tetrachlorobiphenyl co-treated with 2,4,5,2',5'-pentachlorobiphenyl co-treated with 2,2',3',4,4',5-hexachlorobiphenyl co-treated with 2,4,5,2',4',5'-hexachlorobiphenyl co-treated with PCB 180] results in decreased expression of PRSS23 mRNA (PMID 25510870)
- [2,4,4'-trichlorobiphenyl co-treated with 2,5,2',5'-tetrachlorobiphenyl co-treated with 2,4,5,2',5'-pentachlorobiphenyl co-treated with 2,2',3',4,4',5-hexachlorobiphenyl co-treated with 2,4,5,2',4',5'-hexachlorobiphenyl co-treated with PCB 180] results in decreased expression of PRSS8 mRNA (PMID 25510870)
- [2,4,4'-trichlorobiphenyl co-treated with 2,5,2',5'-tetrachlorobiphenyl co-treated with 2,4,5,2',5'-pentachlorobiphenyl co-treated with 2,2',3',4,4',5-hexachlorobiphenyl co-treated with 2,4,5,2',4',5'-hexachlorobiphenyl co-treated with PCB 180] results in increased expression of PRTG mRNA (PMID 25510870)
- [2,4,4'-trichlorobiphenyl co-treated with 2,5,2',5'-tetrachlorobiphenyl co-treated with 2,4,5,2',5'-pentachlorobiphenyl co-treated with 2,2',3',4,4',5-hexachlorobiphenyl co-treated with 2,4,5,2',4',5'-hexachlorobiphenyl co-treated with PCB 180] results in decreased expression of PRUNE2 mRNA (PMID 25510870)
- [2,4,4'-trichlorobiphenyl co-treated with 2,5,2',5'-tetrachlorobiphenyl co-treated with 2,4,5,2',5'-pentachlorobiphenyl co-treated with 2,2',3',4,4',5-hexachlorobiphenyl co-treated with 2,4,5,2',4',5'-hexachlorobiphenyl co-treated with PCB 180] results in increased expression of PRX mRNA (PMID 25510870)
- [2,4,4'-trichlorobiphenyl co-treated with 2,5,2',5'-tetrachlorobiphenyl co-treated with 2,4,5,2',5'-pentachlorobiphenyl co-treated with 2,2',3',4,4',5-hexachlorobiphenyl co-treated with 2,4,5,2',4',5'-hexachlorobiphenyl co-treated with PCB 180] results in decreased expression of PSD mRNA (PMID 25510870)
- [2,4,4'-trichlorobiphenyl co-treated with 2,5,2',5'-tetrachlorobiphenyl co-treated with 2,4,5,2',5'-pentachlorobiphenyl co-treated with 2,2',3',4,4',5-hexachlorobiphenyl co-treated with 2,4,5,2',4',5'-hexachlorobiphenyl co-treated with PCB 180] results in decreased expression of PSD3 mRNA (PMID 25510870)
- [2,4,4'-trichlorobiphenyl co-treated with 2,5,2',5'-tetrachlorobiphenyl co-treated with 2,4,5,2',5'-pentachlorobiphenyl co-treated with 2,2',3',4,4',5-hexachlorobiphenyl co-treated with 2,4,5,2',4',5'-hexachlorobiphenyl co-treated with PCB 180] results in decreased expression of PSG28 mRNA (PMID 25510870)
- [2,4,4'-trichlorobiphenyl co-treated with 2,5,2',5'-tetrachlorobiphenyl co-treated with 2,4,5,2',5'-pentachlorobiphenyl co-treated with 2,2',3',4,4',5-hexachlorobiphenyl co-treated with 2,4,5,2',4',5'-hexachlorobiphenyl co-treated with PCB 180] results in increased expression of PSRC1 mRNA (PMID 25510870)
- [2,4,4'-trichlorobiphenyl co-treated with 2,5,2',5'-tetrachlorobiphenyl co-treated with 2,4,5,2',5'-pentachlorobiphenyl co-treated with 2,2',3',4,4',5-hexachlorobiphenyl co-treated with 2,4,5,2',4',5'-hexachlorobiphenyl co-treated with PCB 180] results in decreased expression of PTBP3 mRNA (PMID 25510870)
- [2,4,4'-trichlorobiphenyl co-treated with 2,5,2',5'-tetrachlorobiphenyl co-treated with 2,4,5,2',5'-pentachlorobiphenyl co-treated with 2,2',3',4,4',5-hexachlorobiphenyl co-treated with 2,4,5,2',4',5'-hexachlorobiphenyl co-treated with PCB 180] results in increased expression of PTCH2 mRNA (PMID 25510870)
- [Tetrachlorodibenzodioxin co-treated with 2,4,5,2',4',5'-hexachlorobiphenyl co-treated with Diethylhexyl Phthalate co-treated with bisphenol A] results in increased expression of PTEN mRNA (PMID 28433925)
- [Tetrachlorodibenzodioxin co-treated with 2,4,5,2',4',5'-hexachlorobiphenyl co-treated with Diethylhexyl Phthalate co-treated with bisphenol A] results in decreased expression of PTGDS mRNA (PMID 28433925)
- [2,4,4'-trichlorobiphenyl co-treated with 2,5,2',5'-tetrachlorobiphenyl co-treated with 2,4,5,2',5'-pentachlorobiphenyl co-treated with 2,2',3',4,4',5-hexachlorobiphenyl co-treated with 2,4,5,2',4',5'-hexachlorobiphenyl co-treated with PCB 180] results in decreased expression of PTGER3 mRNA (PMID 25510870)
- [2,4,5,2',4',5'-hexachlorobiphenyl co-treated with PCB 180] inhibits the reaction [Lipopolysaccharides results in increased expression of PTGS2 protein] (PMID 26141388)
- [2,4,5,2',5'-pentachlorobiphenyl co-treated with 2,4,5,2',4',5'-hexachlorobiphenyl co-treated with PCB 180] inhibits the reaction [Lipopolysaccharides results in increased expression of PTGS2 protein] (PMID 26141388)
- [2,4,5,2',5'-pentachlorobiphenyl co-treated with 2,4,5,2',4',5'-hexachlorobiphenyl] inhibits the reaction [Lipopolysaccharides results in increased expression of PTGS2 protein] (PMID 26141388)
- [2,4,4'-trichlorobiphenyl co-treated with 2,5,2',5'-tetrachlorobiphenyl co-treated with 2,4,5,2',5'-pentachlorobiphenyl co-treated with 2,2',3',4,4',5-hexachlorobiphenyl co-treated with 2,4,5,2',4',5'-hexachlorobiphenyl co-treated with PCB 180] results in decreased expression of PTK2B mRNA (PMID 25510870)
- [2,4,5,2',4',5'-hexachlorobiphenyl co-treated with PCB 180] results in increased expression of PTPN1 protein (PMID 24978599)
- [2,4,5,2',5'-pentachlorobiphenyl co-treated with 2,4,5,2',4',5'-hexachlorobiphenyl co-treated with PCB 180] results in increased expression of PTPN1 protein (PMID 24978599)
- [2,4,4'-trichlorobiphenyl co-treated with 2,5,2',5'-tetrachlorobiphenyl co-treated with 2,4,5,2',5'-pentachlorobiphenyl co-treated with 2,2',3',4,4',5-hexachlorobiphenyl co-treated with 2,4,5,2',4',5'-hexachlorobiphenyl co-treated with PCB 180] results in decreased expression of PTPN3 mRNA (PMID 25510870)
- [2,4,4'-trichlorobiphenyl co-treated with 2,5,2',5'-tetrachlorobiphenyl co-treated with 2,4,5,2',5'-pentachlorobiphenyl co-treated with 2,2',3',4,4',5-hexachlorobiphenyl co-treated with 2,4,5,2',4',5'-hexachlorobiphenyl co-treated with PCB 180] results in decreased expression of PTPN4 mRNA (PMID 25510870)
- [2,4,4'-trichlorobiphenyl co-treated with 2,5,2',5'-tetrachlorobiphenyl co-treated with 2,4,5,2',5'-pentachlorobiphenyl co-treated with 2,2',3',4,4',5-hexachlorobiphenyl co-treated with 2,4,5,2',4',5'-hexachlorobiphenyl co-treated with PCB 180] results in decreased expression of PTPRJ mRNA (PMID 25510870)
- [2,4,4'-trichlorobiphenyl co-treated with 2,5,2',5'-tetrachlorobiphenyl co-treated with 2,4,5,2',5'-pentachlorobiphenyl co-treated with 2,2',3',4,4',5-hexachlorobiphenyl co-treated with 2,4,5,2',4',5'-hexachlorobiphenyl co-treated with PCB 180] results in decreased expression of PTPRN2 mRNA (PMID 25510870)
- [2,4,4'-trichlorobiphenyl co-treated with 2,5,2',5'-tetrachlorobiphenyl co-treated with 2,4,5,2',5'-pentachlorobiphenyl co-treated with 2,2',3',4,4',5-hexachlorobiphenyl co-treated with 2,4,5,2',4',5'-hexachlorobiphenyl co-treated with PCB 180] results in increased expression of PTPRS mRNA (PMID 25510870)
- [2,4,4'-trichlorobiphenyl co-treated with 2,5,2',5'-tetrachlorobiphenyl co-treated with 2,4,5,2',5'-pentachlorobiphenyl co-treated with 2,2',3',4,4',5-hexachlorobiphenyl co-treated with 2,4,5,2',4',5'-hexachlorobiphenyl co-treated with PCB 180] results in decreased expression of PTPRU mRNA (PMID 25510870)
- [2,4,4'-trichlorobiphenyl co-treated with 2,5,2',5'-tetrachlorobiphenyl co-treated with 2,4,5,2',5'-pentachlorobiphenyl co-treated with 2,2',3',4,4',5-hexachlorobiphenyl co-treated with 2,4,5,2',4',5'-hexachlorobiphenyl co-treated with PCB 180] results in increased expression of PTTG1 mRNA (PMID 25510870)
- [2,4,4'-trichlorobiphenyl co-treated with 2,5,2',5'-tetrachlorobiphenyl co-treated with 2,4,5,2',5'-pentachlorobiphenyl co-treated with 2,2',3',4,4',5-hexachlorobiphenyl co-treated with 2,4,5,2',4',5'-hexachlorobiphenyl co-treated with PCB 180] results in decreased expression of PVALB mRNA (PMID 25510870)
- [2,4,4'-trichlorobiphenyl co-treated with 2,5,2',5'-tetrachlorobiphenyl co-treated with 2,4,5,2',5'-pentachlorobiphenyl co-treated with 2,2',3',4,4',5-hexachlorobiphenyl co-treated with 2,4,5,2',4',5'-hexachlorobiphenyl co-treated with PCB 180] results in decreased expression of PVR mRNA (PMID 25510870)
- [2,4,4'-trichlorobiphenyl co-treated with 2,5,2',5'-tetrachlorobiphenyl co-treated with 2,4,5,2',5'-pentachlorobiphenyl co-treated with 2,2',3',4,4',5-hexachlorobiphenyl co-treated with 2,4,5,2',4',5'-hexachlorobiphenyl co-treated with PCB 180] results in decreased expression of PXYLP1 mRNA (PMID 25510870)
- [2,4,4'-trichlorobiphenyl co-treated with 2,5,2',5'-tetrachlorobiphenyl co-treated with 2,4,5,2',5'-pentachlorobiphenyl co-treated with 2,2',3',4,4',5-hexachlorobiphenyl co-treated with 2,4,5,2',4',5'-hexachlorobiphenyl co-treated with PCB 180] results in decreased expression of QRFPR mRNA (PMID 25510870)
- [2,4,4'-trichlorobiphenyl co-treated with 2,5,2',5'-tetrachlorobiphenyl co-treated with 2,4,5,2',5'-pentachlorobiphenyl co-treated with 2,2',3',4,4',5-hexachlorobiphenyl co-treated with 2,4,5,2',4',5'-hexachlorobiphenyl co-treated with PCB 180] results in increased expression of QSER1 mRNA (PMID 25510870)
- [2,4,4'-trichlorobiphenyl co-treated with 2,5,2',5'-tetrachlorobiphenyl co-treated with 2,4,5,2',5'-pentachlorobiphenyl co-treated with 2,2',3',4,4',5-hexachlorobiphenyl co-treated with 2,4,5,2',4',5'-hexachlorobiphenyl co-treated with PCB 180] results in decreased expression of RAB4A mRNA (PMID 25510870)
- [2,4,4'-trichlorobiphenyl co-treated with 2,5,2',5'-tetrachlorobiphenyl co-treated with 2,4,5,2',5'-pentachlorobiphenyl co-treated with 2,2',3',4,4',5-hexachlorobiphenyl co-treated with 2,4,5,2',4',5'-hexachlorobiphenyl co-treated with PCB 180] results in decreased expression of RAB5B mRNA (PMID 25510870)
- [2,4,4'-trichlorobiphenyl co-treated with 2,5,2',5'-tetrachlorobiphenyl co-treated with 2,4,5,2',5'-pentachlorobiphenyl co-treated with 2,2',3',4,4',5-hexachlorobiphenyl co-treated with 2,4,5,2',4',5'-hexachlorobiphenyl co-treated with PCB 180] results in increased expression of RACGAP1 mRNA (PMID 25510870)
- [2,4,4'-trichlorobiphenyl co-treated with 2,5,2',5'-tetrachlorobiphenyl co-treated with 2,4,5,2',5'-pentachlorobiphenyl co-treated with 2,2',3',4,4',5-hexachlorobiphenyl co-treated with 2,4,5,2',4',5'-hexachlorobiphenyl co-treated with PCB 180] results in decreased expression of RAD21L mRNA (PMID 25510870)
- [2,4,4'-trichlorobiphenyl co-treated with 2,5,2',5'-tetrachlorobiphenyl co-treated with 2,4,5,2',5'-pentachlorobiphenyl co-treated with 2,2',3',4,4',5-hexachlorobiphenyl co-treated with 2,4,5,2',4',5'-hexachlorobiphenyl co-treated with PCB 180] results in increased expression of RAD51 mRNA (PMID 25510870)
- [2,4,4'-trichlorobiphenyl co-treated with 2,5,2',5'-tetrachlorobiphenyl co-treated with 2,4,5,2',5'-pentachlorobiphenyl co-treated with 2,2',3',4,4',5-hexachlorobiphenyl co-treated with 2,4,5,2',4',5'-hexachlorobiphenyl co-treated with PCB 180] results in increased expression of RAD51AP1 mRNA (PMID 25510870)
- [2,4,4'-trichlorobiphenyl co-treated with 2,5,2',5'-tetrachlorobiphenyl co-treated with 2,4,5,2',5'-pentachlorobiphenyl co-treated with 2,2',3',4,4',5-hexachlorobiphenyl co-treated with 2,4,5,2',4',5'-hexachlorobiphenyl co-treated with PCB 180] results in increased expression of RAD54B mRNA (PMID 25510870)
- [2,4,4'-trichlorobiphenyl co-treated with 2,5,2',5'-tetrachlorobiphenyl co-treated with 2,4,5,2',5'-pentachlorobiphenyl co-treated with 2,2',3',4,4',5-hexachlorobiphenyl co-treated with 2,4,5,2',4',5'-hexachlorobiphenyl co-treated with PCB 180] results in increased expression of RAG1 mRNA (PMID 25510870)
- [2,4,4'-trichlorobiphenyl co-treated with 2,5,2',5'-tetrachlorobiphenyl co-treated with 2,4,5,2',5'-pentachlorobiphenyl co-treated with 2,2',3',4,4',5-hexachlorobiphenyl co-treated with 2,4,5,2',4',5'-hexachlorobiphenyl co-treated with PCB 180] results in increased expression of RAI1 mRNA (PMID 25510870)
- [2,4,4'-trichlorobiphenyl co-treated with 2,5,2',5'-tetrachlorobiphenyl co-treated with 2,4,5,2',5'-pentachlorobiphenyl co-treated with 2,2',3',4,4',5-hexachlorobiphenyl co-treated with 2,4,5,2',4',5'-hexachlorobiphenyl co-treated with PCB 180] results in increased expression of RALGAPA2 mRNA (PMID 25510870)
- [2,4,4'-trichlorobiphenyl co-treated with 2,5,2',5'-tetrachlorobiphenyl co-treated with 2,4,5,2',5'-pentachlorobiphenyl co-treated with 2,2',3',4,4',5-hexachlorobiphenyl co-treated with 2,4,5,2',4',5'-hexachlorobiphenyl co-treated with PCB 180] results in decreased expression of RALYL mRNA (PMID 25510870)
- [2,4,4'-trichlorobiphenyl co-treated with 2,5,2',5'-tetrachlorobiphenyl co-treated with 2,4,5,2',5'-pentachlorobiphenyl co-treated with 2,2',3',4,4',5-hexachlorobiphenyl co-treated with 2,4,5,2',4',5'-hexachlorobiphenyl co-treated with PCB 180] results in decreased expression of RAP2C mRNA (PMID 25510870)
- [2,4,4'-trichlorobiphenyl co-treated with 2,5,2',5'-tetrachlorobiphenyl co-treated with 2,4,5,2',5'-pentachlorobiphenyl co-treated with 2,2',3',4,4',5-hexachlorobiphenyl co-treated with 2,4,5,2',4',5'-hexachlorobiphenyl co-treated with PCB 180] results in increased expression of RAPH1 mRNA (PMID 25510870)
- [2,4,4'-trichlorobiphenyl co-treated with 2,5,2',5'-tetrachlorobiphenyl co-treated with 2,4,5,2',5'-pentachlorobiphenyl co-treated with 2,2',3',4,4',5-hexachlorobiphenyl co-treated with 2,4,5,2',4',5'-hexachlorobiphenyl co-treated with PCB 180] results in increased expression of RASGRP1 mRNA (PMID 25510870)
- [2,4,4'-trichlorobiphenyl co-treated with 2,5,2',5'-tetrachlorobiphenyl co-treated with 2,4,5,2',5'-pentachlorobiphenyl co-treated with 2,2',3',4,4',5-hexachlorobiphenyl co-treated with 2,4,5,2',4',5'-hexachlorobiphenyl co-treated with PCB 180] results in decreased expression of RASGRP4 mRNA (PMID 25510870)
- [2,4,4'-trichlorobiphenyl co-treated with 2,5,2',5'-tetrachlorobiphenyl co-treated with 2,4,5,2',5'-pentachlorobiphenyl co-treated with 2,2',3',4,4',5-hexachlorobiphenyl co-treated with 2,4,5,2',4',5'-hexachlorobiphenyl co-treated with PCB 180] results in increased expression of RASSF3 mRNA (PMID 25510870)
- [2,4,4'-trichlorobiphenyl co-treated with 2,5,2',5'-tetrachlorobiphenyl co-treated with 2,4,5,2',5'-pentachlorobiphenyl co-treated with 2,2',3',4,4',5-hexachlorobiphenyl co-treated with 2,4,5,2',4',5'-hexachlorobiphenyl co-treated with PCB 180] results in increased expression of RASSF4 mRNA (PMID 25510870)
- [2,4,4'-trichlorobiphenyl co-treated with 2,5,2',5'-tetrachlorobiphenyl co-treated with 2,4,5,2',5'-pentachlorobiphenyl co-treated with 2,2',3',4,4',5-hexachlorobiphenyl co-treated with 2,4,5,2',4',5'-hexachlorobiphenyl co-treated with PCB 180] results in increased expression of RBL1 mRNA (PMID 25510870)
- [2,4,4'-trichlorobiphenyl co-treated with 2,5,2',5'-tetrachlorobiphenyl co-treated with 2,4,5,2',5'-pentachlorobiphenyl co-treated with 2,2',3',4,4',5-hexachlorobiphenyl co-treated with 2,4,5,2',4',5'-hexachlorobiphenyl co-treated with PCB 180] results in increased expression of RBM12B2 mRNA (PMID 25510870)
- [2,4,4'-trichlorobiphenyl co-treated with 2,5,2',5'-tetrachlorobiphenyl co-treated with 2,4,5,2',5'-pentachlorobiphenyl co-treated with 2,2',3',4,4',5-hexachlorobiphenyl co-treated with 2,4,5,2',4',5'-hexachlorobiphenyl co-treated with PCB 180] results in increased expression of RBM33 mRNA (PMID 25510870)
- [2,4,4'-trichlorobiphenyl co-treated with 2,5,2',5'-tetrachlorobiphenyl co-treated with 2,4,5,2',5'-pentachlorobiphenyl co-treated with 2,2',3',4,4',5-hexachlorobiphenyl co-treated with 2,4,5,2',4',5'-hexachlorobiphenyl co-treated with PCB 180] results in decreased expression of RBM41 mRNA (PMID 25510870)
- [2,4,4'-trichlorobiphenyl co-treated with 2,5,2',5'-tetrachlorobiphenyl co-treated with 2,4,5,2',5'-pentachlorobiphenyl co-treated with 2,2',3',4,4',5-hexachlorobiphenyl co-treated with 2,4,5,2',4',5'-hexachlorobiphenyl co-treated with PCB 180] results in increased expression of RBM4B mRNA (PMID 25510870)
- [2,4,4'-trichlorobiphenyl co-treated with 2,5,2',5'-tetrachlorobiphenyl co-treated with 2,4,5,2',5'-pentachlorobiphenyl co-treated with 2,2',3',4,4',5-hexachlorobiphenyl co-treated with 2,4,5,2',4',5'-hexachlorobiphenyl co-treated with PCB 180] results in increased expression of RBMS1 mRNA (PMID 25510870)
- [2,4,4'-trichlorobiphenyl co-treated with 2,5,2',5'-tetrachlorobiphenyl co-treated with 2,4,5,2',5'-pentachlorobiphenyl co-treated with 2,2',3',4,4',5-hexachlorobiphenyl co-treated with 2,4,5,2',4',5'-hexachlorobiphenyl co-treated with PCB 180] results in increased expression of RBMX mRNA (PMID 25510870)
- [2,4,4'-trichlorobiphenyl co-treated with 2,5,2',5'-tetrachlorobiphenyl co-treated with 2,4,5,2',5'-pentachlorobiphenyl co-treated with 2,2',3',4,4',5-hexachlorobiphenyl co-treated with 2,4,5,2',4',5'-hexachlorobiphenyl co-treated with PCB 180] results in decreased expression of RBP7 mRNA (PMID 25510870)
- [2,4,4'-trichlorobiphenyl co-treated with 2,5,2',5'-tetrachlorobiphenyl co-treated with 2,4,5,2',5'-pentachlorobiphenyl co-treated with 2,2',3',4,4',5-hexachlorobiphenyl co-treated with 2,4,5,2',4',5'-hexachlorobiphenyl co-treated with PCB 180] results in increased expression of RCOR2 mRNA (PMID 25510870)
- [2,4,4'-trichlorobiphenyl co-treated with 2,5,2',5'-tetrachlorobiphenyl co-treated with 2,4,5,2',5'-pentachlorobiphenyl co-treated with 2,2',3',4,4',5-hexachlorobiphenyl co-treated with 2,4,5,2',4',5'-hexachlorobiphenyl co-treated with PCB 180] results in increased expression of RCOR3 mRNA (PMID 25510870)
- [2,4,4'-trichlorobiphenyl co-treated with 2,5,2',5'-tetrachlorobiphenyl co-treated with 2,4,5,2',5'-pentachlorobiphenyl co-treated with 2,2',3',4,4',5-hexachlorobiphenyl co-treated with 2,4,5,2',4',5'-hexachlorobiphenyl co-treated with PCB 180] results in increased expression of RECQL4 mRNA (PMID 25510870)
- [2,4,4'-trichlorobiphenyl co-treated with 2,5,2',5'-tetrachlorobiphenyl co-treated with 2,4,5,2',5'-pentachlorobiphenyl co-treated with 2,2',3',4,4',5-hexachlorobiphenyl co-treated with 2,4,5,2',4',5'-hexachlorobiphenyl co-treated with PCB 180] results in decreased expression of REG1 mRNA (PMID 25510870)
- [2,4,5,2',4',5'-hexachlorobiphenyl co-treated with PCB 180 co-treated with 2,4,5,2',5'-pentachlorobiphenyl] inhibits the reaction [Lipopolysaccharides affects the localization of and results in increased activity of RELA protein] (PMID 26141388)
- [2,4,5,2',4',5'-hexachlorobiphenyl co-treated with PCB 180] inhibits the reaction [Lipopolysaccharides affects the localization of and results in increased activity of RELA protein] (PMID 26141388)
- [2,4,4'-trichlorobiphenyl co-treated with 2,5,2',5'-tetrachlorobiphenyl co-treated with 2,4,5,2',5'-pentachlorobiphenyl co-treated with 2,2',3',4,4',5-hexachlorobiphenyl co-treated with 2,4,5,2',4',5'-hexachlorobiphenyl co-treated with PCB 180] results in decreased expression of RELB mRNA (PMID 25510870)
- [2,4,4'-trichlorobiphenyl co-treated with 2,5,2',5'-tetrachlorobiphenyl co-treated with 2,4,5,2',5'-pentachlorobiphenyl co-treated with 2,2',3',4,4',5-hexachlorobiphenyl co-treated with 2,4,5,2',4',5'-hexachlorobiphenyl co-treated with PCB 180] results in decreased expression of RELL2 mRNA (PMID 25510870)
- [2,4,4'-trichlorobiphenyl co-treated with 2,5,2',5'-tetrachlorobiphenyl co-treated with 2,4,5,2',5'-pentachlorobiphenyl co-treated with 2,2',3',4,4',5-hexachlorobiphenyl co-treated with 2,4,5,2',4',5'-hexachlorobiphenyl co-treated with PCB 180] results in decreased expression of RERE mRNA (PMID 25510870)
- [2,4,4'-trichlorobiphenyl co-treated with 2,5,2',5'-tetrachlorobiphenyl co-treated with 2,4,5,2',5'-pentachlorobiphenyl co-treated with 2,2',3',4,4',5-hexachlorobiphenyl co-treated with 2,4,5,2',4',5'-hexachlorobiphenyl co-treated with PCB 180] results in increased expression of RET mRNA (PMID 25510870)
- [2,4,5,2',4',5'-hexachlorobiphenyl co-treated with Dietary Fats] results in increased expression of RETN protein (PMID 23618531)
- [2,4,4'-trichlorobiphenyl co-treated with 2,5,2',5'-tetrachlorobiphenyl co-treated with 2,4,5,2',5'-pentachlorobiphenyl co-treated with 2,2',3',4,4',5-hexachlorobiphenyl co-treated with 2,4,5,2',4',5'-hexachlorobiphenyl co-treated with PCB 180] results in increased expression of RETNLA mRNA (PMID 25510870)
- [2,4,4'-trichlorobiphenyl co-treated with 2,5,2',5'-tetrachlorobiphenyl co-treated with 2,4,5,2',5'-pentachlorobiphenyl co-treated with 2,2',3',4,4',5-hexachlorobiphenyl co-treated with 2,4,5,2',4',5'-hexachlorobiphenyl co-treated with PCB 180] results in decreased expression of RETNLB mRNA (PMID 25510870)
- [2,4,4'-trichlorobiphenyl co-treated with 2,5,2',5'-tetrachlorobiphenyl co-treated with 2,4,5,2',5'-pentachlorobiphenyl co-treated with 2,2',3',4,4',5-hexachlorobiphenyl co-treated with 2,4,5,2',4',5'-hexachlorobiphenyl co-treated with PCB 180] results in increased expression of RETNLG mRNA (PMID 25510870)
- [2,4,4'-trichlorobiphenyl co-treated with 2,5,2',5'-tetrachlorobiphenyl co-treated with 2,4,5,2',5'-pentachlorobiphenyl co-treated with 2,2',3',4,4',5-hexachlorobiphenyl co-treated with 2,4,5,2',4',5'-hexachlorobiphenyl co-treated with PCB 180] results in increased expression of RFC3 mRNA (PMID 25510870)
- [2,4,4'-trichlorobiphenyl co-treated with 2,5,2',5'-tetrachlorobiphenyl co-treated with 2,4,5,2',5'-pentachlorobiphenyl co-treated with 2,2',3',4,4',5-hexachlorobiphenyl co-treated with 2,4,5,2',4',5'-hexachlorobiphenyl co-treated with PCB 180] results in decreased expression of RFFL mRNA (PMID 25510870)
- [2,4,4'-trichlorobiphenyl co-treated with 2,5,2',5'-tetrachlorobiphenyl co-treated with 2,4,5,2',5'-pentachlorobiphenyl co-treated with 2,2',3',4,4',5-hexachlorobiphenyl co-treated with 2,4,5,2',4',5'-hexachlorobiphenyl co-treated with PCB 180] results in increased expression of RFWD3 mRNA (PMID 25510870)
- [2,4,4'-trichlorobiphenyl co-treated with 2,5,2',5'-tetrachlorobiphenyl co-treated with 2,4,5,2',5'-pentachlorobiphenyl co-treated with 2,2',3',4,4',5-hexachlorobiphenyl co-treated with 2,4,5,2',4',5'-hexachlorobiphenyl co-treated with PCB 180] results in increased expression of RFX5 mRNA (PMID 25510870)
- [2,4,4'-trichlorobiphenyl co-treated with 2,5,2',5'-tetrachlorobiphenyl co-treated with 2,4,5,2',5'-pentachlorobiphenyl co-treated with 2,2',3',4,4',5-hexachlorobiphenyl co-treated with 2,4,5,2',4',5'-hexachlorobiphenyl co-treated with PCB 180] results in increased expression of RGS13 mRNA (PMID 25510870)
- [2,4,4'-trichlorobiphenyl co-treated with 2,5,2',5'-tetrachlorobiphenyl co-treated with 2,4,5,2',5'-pentachlorobiphenyl co-treated with 2,2',3',4,4',5-hexachlorobiphenyl co-treated with 2,4,5,2',4',5'-hexachlorobiphenyl co-treated with PCB 180] results in decreased expression of RGS7BP mRNA (PMID 25510870)
- [2,4,4'-trichlorobiphenyl co-treated with 2,5,2',5'-tetrachlorobiphenyl co-treated with 2,4,5,2',5'-pentachlorobiphenyl co-treated with 2,2',3',4,4',5-hexachlorobiphenyl co-treated with 2,4,5,2',4',5'-hexachlorobiphenyl co-treated with PCB 180] results in decreased expression of RGS8 mRNA (PMID 25510870)
- [2,4,4'-trichlorobiphenyl co-treated with 2,5,2',5'-tetrachlorobiphenyl co-treated with 2,4,5,2',5'-pentachlorobiphenyl co-treated with 2,2',3',4,4',5-hexachlorobiphenyl co-treated with 2,4,5,2',4',5'-hexachlorobiphenyl co-treated with PCB 180] results in decreased expression of RGS9 mRNA (PMID 25510870)
